A KEGG ortholog group

Functional classification
  KEGG Orthology (KO) > Brite Hierarchies > Protein families: genetic information processing > Chromosome and associated proteins
  Chromosome and associated proteins > Prokaryotic type > Chromosome partitioning proteins > Inhibitors of FtsZ assembly

Name of this ortholog: cell division inhibitor SepF
KEGG ortholog K09772
Symbol: sepF

Genes in model organisms
  Bacillus subtilis subsp. subtilis 168: sepF
  Mycobacterium tuberculosis H37Rv: Rv2147c
  Synechocystis sp. PCC 6803: slr2073

Cross-references
  COG: COG1799

References
  Singh JK et al. SepF increases the assembly and bundling of FtsZ polymers and stabilizes FtsZ protofilaments by binding along its length. J Biol Chem 283:31116-24 (2008) PMID:18782755
